MNXR120113: medium-chain-fatty-acid--[acyl-carrier-protein] ligase

Reaction: diphosphate (MNXM11) + a medium-chain fatty acyl-[acp] (MNXM148807) + AMP (MNXM728294) = ATP (MNXM3) + a medium-chain fatty acid (MNXM61283) + a soluble [acyl-carrier protein] (MNXM740695)
Not balanced or not checked.
Compounds:
- diphosphate (MNXM11; chebi:33019), HO7P2, charge -3, SMILES [H]OP(=O)([O-])OP(=O)([O-])[O-]
- a medium-chain fatty acyl-[acp] (MNXM148807; metacycM:Medium-Chain-Acyl-ACPs), C20H34N3O9PS*3, charge -1, SMILES [*]CCCCCC(=O)SCCNC(=O)CCNC(=O)[C@H](O)C(C)(C)COP(=O)([O-])OC[C@H](N[*])C([*])=O
- AMP (MNXM728294; chebi:456215), C10H12N5O7P, charge -2, SMILES NC1=NC=NC2=C1N=CN2[C@@H]1O[C@H](COP(=O)([O-])[O-])[C@@H](O)[C@H]1O
- ATP (MNXM3; chebi:30616), C10H12N5O13P3, charge -4, SMILES NC1=NC=NC2=C1N=CN2[C@@H]1O[C@H](COP(=O)([O-])OP(=O)([O-])OP(=O)([O-])[O-])[C@@H](O)[C@H]1O
- a medium-chain fatty acid (MNXM61283; chebi:59558), CO2*, charge -1, SMILES [*]C(=O)[O-]
- a soluble [acyl-carrier protein] (MNXM740695; metacycM:ACP), C14H25N3O8PS*2, charge -1, SMILES [*]N[C@@H](COP(=O)([O-])OCC(C)(C)[C@@H](O)C(=O)NCCC(=O)NCCS)C([*])=O
EC numbers: 6.2.1.47 (medium-chain-fatty-acid--[acyl-carrier-protein] ligase)

The same reaction in each source database:
- MetaCyc RXN-16469: a medium chain fatty acid + a soluble [acyl-carrier protein] + ATP => a medium-chain fatty acyl-[acp] + AMP + diphosphate
